β-Alanine Degradation (MetaCyc pathway class)

ModelSEED biochemistry holds 3 reactions in this class.

Broader classes: Other Amino Acid Degradation; Amino Acid Degradation; Degradation/Utilization/Assimilation

Pathways whose reactions all fall in this class (2):
- β-alanine degradation I (2 reactions)
- β-alanine degradation II (2 reactions)